RNA-3-Guanosine-23-Cyclophosphate (cpd36558) in ModelSEED biochemistry

formula C10H10N5O10P2R, charge -2; SMILES *OP(=O)([O-])OC[C@H]1O[C@@H](n2cnc3c(=O)[nH]c(N)nc32)[C@@H]2OP(=O)([O-])O[C@@H]21

Synonyms: an [RNA]-3'-guanosine-2',3'-cyclophosphate

MetaCyc RNA-3-Guanosine-23-Cyclophosphate

Formed in:
- RNA-Containing-Guanosine <=> 5Prime-OH-Terminated-RNAs + RNA-3-Guanosine-23-Cyclophosphate (rxn42990)
Consumed in:
- H2O + RNA-3-Guanosine-23-Cyclophosphate <=> H+ + RNA-3prime-Guanosine-3prime-P (rxn40721)